sophocarpine
Rattus norvegicus, Comparative Toxicogenomics Database, MeSH C035933

Interactions in context:
- sophocarpine inhibits the reaction [Oleic Acid results in decreased expression of ADIPOQ mRNA] (PMID 23395669)
- sophocarpine inhibits the reaction [Oleic Acid results in increased expression of HNF4A protein] (PMID 23395669)
- sophocarpine inhibits the reaction [Oleic Acid results in increased expression of LEP mRNA] (PMID 23395669)
- sophocarpine inhibits the reaction [Oleic Acid results in increased expression of SREBF1 mRNA] (PMID 23395669)
